A compound

Properties
  Formula: C16H13ClN2O2
  Exact mass: 300.0666
  Mol weight: 300.74

The compound described above: Temazepam
KEGG compound C07125

Comment
  Same as: D00370

Cross-references
  CAS: 846-50-4
  PubChem: 9335
